Organism: Homo sapiens

Regulation collected from pathway and interaction resources:
- HNF4A (Hepatocyte nuclear factor 4-alpha) acts on [this gene product] [SPIKE; PMID 7533900]
- Signalling regulators without a cited paper, each activates [this gene product]: GEM, ITGA2, KIR2DL1, KIR2DL3, KIR2DL5B, KIR3DL1, KIR3DL2, PECAM1, SIGLEC10, SIRPB1, UQCC6 [KEGG]
- FOXM1 (Forkhead box protein M1) induces transcription of [this gene product] [ExTRI, NTNU.Curated; PMID 9729465]
- Binding partners, no direction known: A2M [BioGRID, HINT, HPRD; PMID 1697852, 7519849, 7533162]; [this gene product] [HINT, HPRD, Lit-BM-17; PMID 11883904, 15452109, 9183005]; CTSB [IntAct, Lit-BM-17, SPIKE; PMID 16364318]

Intercellular roles and location: ecm, ecm regulator, extracellular, intracellular, plasma membrane, secreted

Target: AMBP
Identifier: P02760
Protein name: Protein AMBP